PSMB9 (proteasome (prosome, macropain) subunit, beta type, 9 (large multifunctional peptidase 2))
Signalling relations curated in SPIKE. Organism: Homo sapiens.

- Interacts with: PSMA2 (Y2H) [PMID 17145710]; PSMB8 (Y2H) [PMID 17145710]; ITCH [PMID 17174309]; NCOA3 (IP) [PMID 16957778]; POMP (Y2H) [PMID 14733938]; GRIP1 (IP) [PMID 16957778]; ESR1 [PMID 16957778]; TAP1 (Y2H) [PMID 17145710]; TAP2 (Y2H) [PMID 17145710]; NCOA1 (IP) [PMID 16957778]; LGALS3BP (Y2H) [PMID 17446270]; PSMB7 (Y2H) [PMID 14733938, 17145710]